# ModE regulon

Organism: Marinomonas sp. MWYL1
Source: RegPrecise 3
Regulator type: Transcription factor
Regulation mode: repressor (activator)
Size: 3 genes in 1 operons
Method: comparative genomics reconstruction; positions are relative to the first gene's start codon

Regulated operons:
Operon modA-modB-modC
  Site: TTCGTTATATAGTTCAATATATAACGAA at -73 (score 6.6)
  modA (Mmwyl1_0979): Molybdate ABC transporter, substrate-binding protein
  modB (Mmwyl1_0978): Molybdate ABC transporter, permease protein
  modC (Mmwyl1_0977): Molybdate ABC transporter, ATP-binding protein

Biological process: Molybdenum homeostasis
Effector: Molybdate
Regulator family: ModE
Regulator locus tag: Mmwyl1_0976
Regulog: ModE - Oceanospirillales/Alteromonadales
